ACADM (Medium-chain specific acyl-CoA dehydrogenase, mitochondrial, P11310), Homo sapiens

Lipid metabolism enzyme curated in SwissLipids (SLP:000001334). Curated reactions: 6.

- hexanoyl-CoA + H+ + oxidized [electron-transfer flavoprotein] => reduced [electron-transfer flavoprotein] + (2E)-hexenoyl-CoA [RHEA:43465]
- H+ + oxidized [electron-transfer flavoprotein] + dodecanoyl-CoA => reduced [electron-transfer flavoprotein] + (2E)-dodecenoyl-CoA [RHEA:47297]
- tetradecanoyl-CoA + oxidized [electron-transfer flavoprotein] + H+ => (2E)-tetradecenoyl-CoA + reduced [electron-transfer flavoprotein] [RHEA:47317]
- octanoyl-CoA + H+ + oxidized [electron-transfer flavoprotein] => reduced [electron-transfer flavoprotein] + (2E)-octenoyl-CoA [RHEA:48181]
- H+ + decanoyl-CoA + oxidized [electron-transfer flavoprotein] => reduced [electron-transfer flavoprotein] + (2E)-decenoyl-CoA [RHEA:48177]
- oxidized [electron-transfer flavoprotein] + H+ + hexadecanoyl-CoA => reduced [electron-transfer flavoprotein] + (2E)-hexadecenoyl-CoA [RHEA:43449]